CDK1
Gallus gallus, iPTMnet

Note: the organism is that of the substrates

Substrates (phosphorylation sites) (2):
- CALD1 (caldesmon 1): S597 (UniProt); S682 (UniProt); S717 (UniProt); T688 (UniProt); T711 (UniProt); PMID 1939059
- DES (desmin): S23 (UniProt); S7 (UniProt); T65 (UniProt); PMID 8439342
